Pathway figure: Opportunities for combination therapy
Paper: Targeting KRAS G12C: from inhibitory mechanism to modulation of antitumor effect in patients. Dongsung Kim, et al. Cell. ;183(4):850-859. PMC7669705, F2
Candidate Homo sapiens genes, from OCR of the figure and alias matching: AURKA, PLK1, CCNB1, CDK1, PTEN, CCND1, CDK4, MTOR, RB1, NF1
Candidate Mus musculus genes, from OCR of the figure and alias matching: Aurka, Plk1, Ccnb1, Cdk1, ras, Pten, Ccnd1, Cdk4, Mtor, Rb1, Nf1, Sos1

Caption: A simplified schematic of KRAS signaling along with inhibitors targeting various intermediates reported to modulate KRAS(G12C) inhibition. Solid lines indicate a direct effect whereas dotted lines indicate indirect effects. Colors denote signaling intermediates along the same pathway.
